Reaction: Pseudooxynicotine + H2O <=> 3-Succinoylpyridine + Methylamine
KEGG reaction R11178

Equation
Pseudooxynicotine + H2O <=> 3-Succinoylpyridine + Methylamine

Compounds
- H2O (C00001, H2O)
- Methylamine (C00218, CH5N)
- 3-Succinoylpyridine (C19569, C9H9NO3)
- Pseudooxynicotine (C20361, C10H14N2O)

Substrate-product pairs
- 3-Succinoylpyridine / Pseudooxynicotine (RC03023)

Pathways
- Nicotinate and nicotinamide metabolism (map00760)
- Metabolic pathways (map01100)
- Microbial metabolism in diverse environments (map01120)

Modules
- Nicotine degradation, pyrrolidine pathway, nicotine => succinate semialdehyde (M00811)

Orthologs
- nicotine oxidoreductase (nicA1, K20170)

Comment
- multi-step reaction
- incomplete reaction
